Oplah (MGI:MGI:1922725)
Organism: Mus musculus
Type: Gene Ontology causal activity model

Annotated activities:
- Oplah has 5-oxoprolinase (ATP-hydrolyzing) activity [sequence similarity: PMID 20349993]
- Oplah acts causally upstream of or within glutathione metabolic process [sequence similarity: PMID 20349993]